Protoporphyrin-IX biosynthesis in Dichelobacter nodosus (strain VCS1703A)

Class: Porphyrin-containing compound metabolism

Sub-pathway: 5-aminolevulinate from L-glutamyl-tRNA(Glu)
Step 1 of 2: Glutamyl-tRNA reductase, gene hemA (DNO_0069), UniProt A5EWV4, EC 1.2.1.70
  (S)-4-amino-5-oxopentanoate + tRNA(Glu) + NADP(+) = L-glutamyl-tRNA(Glu) + NADPH + H(+) [RHEA:12344]
  Function: Catalyzes the NADPH-dependent reduction of glutamyl-tRNA(Glu) to glutamate 1-semialdehyde (GSA).
  Evidence for the pathway: by sequence model
Step 2 of 2: Glutamate-1-semialdehyde 2,1-aminomutase, gene hemL (DNO_1024), UniProt A5EXX1, EC 5.4.3.8
  (S)-4-amino-5-oxopentanoate = 5-aminolevulinate [RHEA:14265]
  Cofactors: pyridoxal 5'-phosphate
  Location: Cytoplasm
  Evidence for the pathway: by sequence model

Sub-pathway: coproporphyrinogen-III from 5-aminolevulinate
Step 2 of 4: Porphobilinogen deaminase, gene hemC (DNO_0299), UniProt A5EW83, EC 2.5.1.61
  4 porphobilinogen + H2O = hydroxymethylbilane + 4 NH4(+) [RHEA:13185]
  Cofactors: dipyrromethane
  Function: Tetrapolymerization of the monopyrrole PBG into the hydroxymethylbilane pre-uroporphyrinogen in several discrete steps.
  Evidence for the pathway: by sequence model
Step 4 of 4: Uroporphyrinogen decarboxylase, gene hemE (DNO_1332), UniProt A5EX29, EC 4.1.1.37
  uroporphyrinogen III + 4 H(+) = coproporphyrinogen III + 4 CO2 [RHEA:19865]
  Location: Cytoplasm
  Evidence for the pathway: by sequence model
